One subsystem of OptFlux repository model iBif452, a genome-scale metabolic model of an organism that the file does not name: 7 reactions and 5 genes.

- Glyceraldehyde 3-phosphate_C3H7O6P + D-Ribulose 5-phosphate_C5H11O8P + L-Glutamine_C5H10N2O3 → H+ + 3 H2O_H2O + Phosphate_H3O4P + L-Glutamate_C5H9NO4 + Pyridoxal 5'-phosphate_C8H10NO6P in the cytosol. D-ribulose 5-phosphate,Glyceraldehyde 3-phosphate pyridoxal 5'-phosphate-lyase, encoded by BIFADO_01573 and BIFADO_01572.
- L-Glutamate_C5H9NO4 + 2-Oxo-3-hydroxy-4-phosphobutanoate_C4H7O8P ⇌ 2-Oxoglutarate_C5H6O5 + O-Phospho-4-hydroxy-L-threonine_C4H10NO7P in the cytosol. O-Phospho-4-hydroxy-L-threonine:2-oxoglutarate aminotransferase (EC 2.6.1.52), encoded by BIFADO_00646.
- H2O_H2O + O-Phospho-4-hydroxy-L-threonine_C4H10NO7P → Phosphate_H3O4P + 4-Hydroxy-L-threonine_C4H9NO4 in the cytosol. 4-Hydroxy-L-threonine synthase (EC 4.2.3, 4.2.3.1), encoded by BIFADO_01904.
- H2O_H2O + Pyridoxamine 5'-phosphate_C8H13N2O5P → Phosphate_H3O4P + Pyridoxamine_C8H12N2O2 in the cytosol. hypothetical enyme (EC 3.1.3.74), encoded by BIFADO_00918.
- ATP_C10H16N5O13P3 + Pyridoxamine_C8H12N2O2 → ADP_C10H15N5O10P2 + H+ + Pyridoxamine 5'-phosphate_C8H13N2O5P in the cytosol. pyridoxamine kinase (EC 2.7.1.35), encoded by BIFADO_00918.
- ATP_C10H16N5O13P3 + Pyridoxal_C8H9NO3 → ADP_C10H15N5O10P2 + H+ + Pyridoxal 5'-phosphate_C8H10NO6P in the cytosol. pyridoxal kinase (EC 2.7.1.35), encoded by BIFADO_00918.
- ATP_C10H16N5O13P3 + Pyridoxine_C8H11NO3 → ADP_C10H15N5O10P2 + H+ + Pyridoxine 5'-phosphate_C8H12NO6P in the cytosol. pyridoxine kinase (EC 2.7.1.35), encoded by BIFADO_00918.

Genes: BIFADO_00646, BIFADO_01904, BIFADO_01573, BIFADO_01572, BIFADO_00918

Subsystem: Vitamine B6 Metabolism